A microbial biotransformation rule
4-Nitroaniline derivative -> 4-Nitrophenol derivative
2-Aminophenol derivative -> vic-Dihydroxybenzenoid
3-Aminophenol derivative -> 1,3-Dihydroxybenzenoid
o-Benzoquinone derivative -> vic-Dihydroxybenzenoid
Aerobic Likelihood: Neutral
EAWAG-BBD Reaction(s):
- 4-Aminocatechol (Nc1ccc(O)c(O)c1) + H2O + 2H+ + 2e- => 1,2,4-Benzenetriol (Oc1ccc(O)c(O)c1) + 2H+ + 2e- + NH3; catalysed by 4-aminocatechol oxidase (EC 1.10.3.-); via [2-Hydroxy-4-iminocyclohexa-2,5-dienone]; reference: Zhao JS, Singh A, Huang XD, Ward OP. Appl Environ Microbiol (2000) 66(6): 2336-42.
- Aminohydroquinone (Nc1cc(O)ccc1O) + H2O + 2H+ + 2e- => 1,2,4-Benzenetriol (Oc1ccc(O)c(O)c1) + 2H+ + 2e- + NH3; catalysed by aminohydroquinone oxidase (EC 1.10.3.-); via [4-hydroxy-6-iminocyclohexa-2,4-dienone]; reference: Zhao JS, Singh A, Huang XD, Ward OP. Appl Environ Microbiol (2000) 66(6): 2336-42.
- 5-Nitroanthranilate (Nc1ccc(cc1C([O-])=O)[N+]([O-])=O) + H2O + H+ => 5-Nitrosalicylate (Oc1ccc(cc1C([O-])=O)[N+]([O-])=O) + NH4+; catalysed by 5-nitroanthranilate aminohydrolase (EC 3.5.99.8); reference: Qu Y, Spain JC. Appl Environ Microbiol (2010) 76(5): 1417-22.
Comments:
This rule handles the aminophenol pathway. It includes initial oxidation followed by rapid hydrolysis of an o-, m- or p-aminophenol derivative to form an o-, m- or p-benzoquinone, respectively (bt0105). The p-benzoquinone intermediate is quickly reduced to a 1,4-dihydroxybenzenoid (bt0107), while the o-benzoquinone intermediate is similarly reduced to a vic-dihydroxybenzenoid. This rule handles the known benzoquinone intermediates in this pathway, based on Zhao et al., 2000 and Kutty et al., 2000. This rule also handles the 5-nitroanthranilate amidohydrolase reaction, which might include a transient benzoquinone intermediate, based on Qu and Spain (2010).
Similarities:
bt0387: 4-Aminobenzenesulfonate derivative --> 4-Hydroxybenzenesulfonate derivative
Enzymes whose known reactions match this rule in silico (enviLink): 4-aminocatechol oxidase (EC 1.10.3.-); 5-nitroanthranilic acid aminohydrolase (EC 3.5.99.8).

Rule bt0388: 4-Aminophenol derivative -> 1,4-Dihydroxybenzenoid.